(-)-casbene + reduced [NADPH--hemoprotein reductase] + O2 = 8-hydroxycasbene + oxidized [NADPH--hemoprotein reductase] + H2O + H(+)
Rhea reaction RHEA:65584

Left side:
- (-)-casbene [(−)-casbene]: CHEBI:157595; formula C20H32, charge 0; SMILES C/C1=C\CC/C(C)=C/[C@@H]2[C@H](CC/C(C)=C/CC1)C2(C)C
- reduced [NADPH--hemoprotein reductase]: GENERIC:11964; reactive part FMNH2 (CHEBI:57618)
- O2 [dioxygen]: CHEBI:15379; formula O2, charge 0; SMILES O=O
Right side:
- 8-hydroxycasbene: CHEBI:157600; formula C20H32O, charge 0; SMILES C/C1=C\[C@@H]2[C@H](CC/C(C)=C/CC(O)/C(C)=C/CC1)C2(C)C
- oxidized [NADPH--hemoprotein reductase]: GENERIC:11965; reactive part FMN (CHEBI:58210)
- H2O [water]: CHEBI:15377; formula H2O, charge 0; SMILES O
- H(+) [hydron]: CHEBI:15378; formula H, charge 1; SMILES [H+]
Reaction SMILES (left to right): [H][C@@]12/C=C(\C)CC/C=C(\C)CC/C=C(\C)CC[C@]1([H])C2(C)C.CC1=C(C)C=C2C(=C1)NC1=C(NC(=O)NC1=O)N2C[C@H](O)[C@H](O)[C@H](O)COP(=O)([O-])[O-].O=O>>[H][C@@]12/C=C(\C)CC/C=C(\C)C(O)C/C=C(\C)CC[C@]1([H])C2(C)C.CC1=C(C)C=C2C(=C1)/N=C1/C(=O)[N-]C(=O)N=C1N2C[C@H](O)[C@H](O)[C@H](O)COP(=O)([O-])[O-].[H]O[H].[H+]
Status: approved, chemically balanced.

Enzymes curated in Swiss-Prot (1 proteins, 1 organisms):
- Euphorbia lathyris (Caper spurge): CYP71D445, Cytochrome P450 71D445 (A0A165U5Z9; physiological direction left-to-right; experimental; PMID:27506796)

Literature: PMID:27506796
